MED22 (mediator complex subunit 22)
Signalling relations curated in SPIKE. Organism: Homo sapiens.

Interacts with: MED17 (Y2H) [PMID 12584197, 17145710]; MED14 (Y2H) [PMID 17145710]; MED9 (Y2H) [PMID 17145710]; MED29 (Y2H) [PMID 17145710]; MED19 (Y2H) [PMID 17145710]; MED10 (Y2H) [PMID 17145710]; GOLM1 (IP) [PMID 16169070]; MED11 (Y2H) [PMID 12584197, 17145710]; MED26 (Y2H) [PMID 17145710]; MED27 (Y2H) [PMID 12584197, 17145710]; CDK19 (Y2H) [PMID 17145710]